Kinetic measurements of one enzymatic reaction
Klebsiella pneumoniae: 3-hydroxybenzoate 6-monooxygenase (EC 1.14.13.24).
  forward direction; rate law Michaelis-Menten; pH 7.5, 30 °C; concentration(3-Hydroxybenzoate) 0.002 M, Km(NADPH) 7e-05 M
  forward direction; rate law Hill Cooperativity; pH 7.5, 30 °C; Hill coefficient(3-Hydroxybenzoate) 2.7, S_half(3-Hydroxybenzoate) 0.0005 M, concentration(NADPH) 0.00016 M
Polaromonas naphthalenivorans: 3-hydroxybenzoate 6-monooxygenase (EC 1.14.13.24), nagX (Q3S4B7). Source: Molecular and biochemical characterization of 3-hydroxybenzoate 6-hydroxylase from Polaromonas naphthalenivorans CJ2 (PMID 17586666).
  forward direction; rate law Michaelis-Menten; recombinant; pH 8, 30 °C; concentration(3-Hydroxybenzoate) 0.0002 M, Km(NADPH) 0.00086 M
Pseudomonas alcaligenes: 3-hydroxybenzoate 6-monooxygenase (EC 1.14.13.24), xlnD (Q9F131). Source: Molecular and biochemical characterization of the xlnD-encoded 3-hydroxybenzoate 6-hydroxylase involved in the degradation of 2,5-xylenol via the gentisate pathway in Pseudomonas alcaligenes NCIMB 9867 (PMID 16267294).
  forward direction; rate law Michaelis-Menten; recombinant; pH 7.4, 23 °C; concentration(NADPH) 0.0005 M, Km(3-Hydroxybenzoate) 0.000108 M, concentration(3-Hydroxybenzoate) 4e-06 to 0.0016 M
  forward direction; rate law Michaelis-Menten; recombinant; pH 7.4, 23 °C; Km(NADPH) 0.000225 M, concentration(3-Hydroxybenzoate) 0.0005 M

Reaction: H+ + NADPH + O2 + 3-Hydroxybenzoate <-> H2O + NADP+ + 2,5-Dihydroxybenzoate (SABIO-RK)